Text mining of the figure suggests these Homo sapiens genes: TNF, TRADD, TRAF2, C2, CYLD, XIAP, FADD, MLKL

Caption: Upon engagement of TNFR1, complex I is rapidly formed and mediates the signaling to NF-κB activation. The ubiquitination mediated by E3 ligases, like cellular inhibitor of apoptosis protein 1 (cIAP1) or cellular inhibitor of apoptosis protein 2 (cIAP2) and linear ubiquitin chain assembly complex (LUBAC), promotes the association of complex I. The Ub modification is required for full activation of the inhibitor of NF-κB (IκB) and subsequent NF-κB activation. Activated NF-κB in the nucleus initiates the expression of target genes like IκB, A20, cellular FLICE-inhibitory protein (cFLIPL), B-cell lymphoma 2 (BCL-2), and X-linked inhibitor of apoptosis protein (XIAP). A20 is a deubiquitinating enzyme (DUB), which is reported to cleave lysine 63 (K63) chains while protecting methionine 1 (M1) chains from cleavage. The deubiquitination by CYLD (cylindromatosis) destabilizes the complex and promotes the formation of complex II in the cytosol. Complex IIa associates caspase 8 (CASP8), while complex IIb additionally binds RIP1. cFLIPL reduces, but does not fully inhibit, caspase activity, which leads to RIP1 and RIP3 cleavage and inhibits apoptosis and necroptosis. cFLIPS fully inhibits caspase activity and promotes the formation of the necrosome. Autophosphorylation of RIP3 allows the recruitment and phosphorylation of MLKL, which subsequently forms active oligomers and translocates to the plasma membrane to induce necroptosis.
Paper: Mathematical modeling of the molecular switch of TNFR1-mediated signaling pathways applying Petri net formalism and in silico knockout analysis. Leonie K. Amstein, et al. PLoS Comput Biol. 2022 Aug;18(8):e1010383. PMC9467317, F1
Pathway figure: TNFR1 signal transduction pathway
